3-hydroxypropionyl-coenzyme A synthetase
KEGG ortholog K15018
EC: 6.2.1.36

## Reactions catalysed
3-Hydroxypropionyl-CoA + Diphosphate + AMP <=> 3-Hydroxypropanoate + CoA + ATP (R09286)

## Pathways
Carbon fixation pathways in prokaryotes (map00720)
Metabolic pathways (map01100)
Microbial metabolism in diverse environments (map01120)
Carbon metabolism (map01200)

## Modules
Hydroxypropionate-hydroxybutylate cycle (M00375)

## Functional classification
Enzymes > 6. Ligases > 6.2  Forming carbon-sulfur bonds > 6.2.1  Acid-thiol ligases > 6.2.1.36  3-hydroxypropionyl-CoA synthase

## Cross-references
COG: COG0365
GO: 0043955

## References
Alber BE et al. 3-Hydroxypropionyl-coenzyme A synthetase from Metallosphaera sedula, an enzyme involved in autotrophic CO2 fixation. J Bacteriol 190:1383-9 (2008) doi:10.1128/JB.01593-07
Ramos-Vera WH et al. Identification of missing genes and enzymes for autotrophic carbon fixation in crenarchaeota. J Bacteriol 193:1201-11 (2011) doi:10.1128/JB.01156-10
